MNXR135308: Peptidyl-L-lysyl-peptide:oxygen 6-oxidoreductase (deaminating)

Reaction: NH4(+) + H2O2 + peptidyl-allysyl-peptide = O2 + Peptidyl-L-lysyl-peptide + H2O
Not balanced or not checked.
Compounds:
- NH4(+) (MNXM729302; chebi:28938), H4N, charge 1, SMILES [H][N+]([H])([H])[H]
- H2O2 (MNXM732620; chebi:16240), H2O2, charge 0, SMILES [H]OO[H]
- peptidyl-allysyl-peptide (MNXM9007; chebi:15839)
- O2 (MNXM735438; chebi:15379), O2, charge 0, SMILES O=O
- Peptidyl-L-lysyl-peptide (MNXM741261; seedM:cpd12340)
- H2O (WATER; mnx:WATER), H2O, charge 0, SMILES [H]O[H]
EC numbers: 1.4.3.13 (protein-lysine 6-oxidase)

The same reaction in each source database:
- ModelSEED rxn06625 (Peptidyl-L-lysyl-peptide:oxygen 6-oxidoreductase (deaminating); R04239): H2O + O2 + Peptidyl-L-lysyl-peptide = NH3 + H2O2 + Peptidyl-allysyl-peptide
